Amigo1
Organism: Mus musculus
Protein name: Amphoterin-induced protein 1

Ligands in cell-cell communication lists:
- Amigo2 (Amphoterin-induced protein 2): listed by NicheNet v1; predicted